Regulated entity: Cullin 3-RBX1-Skp1
Type: complex
Organism: Homo sapiens
Identifier: SIGNOR-C526
Members: RBX1, SKP1, CUL3

Curated causal relations that act on it:
- FBXL2 (F-box/LRR-repeat protein 2) up-regulates Cullin 3-RBX1-Skp1 (complex) by binding.
  Evidence (PMID 23604317; Homo sapiens, HEK-293 cell): FBXL2 binds p85α and p85β. p85β is targeted for ubiquitylation and degradation by SCF FBXL2.
- KCTD10 (BTB/POZ domain-containing adapter for CUL3-mediated RhoA degradation protein 3) up-regulates the activity of Cullin 3-RBX1-Skp1 (complex) by binding.
  Evidence (PMID 30404837; Homo sapiens, hTERT-RPE1 cell): Cullin-3-KCTD10-mediated CEP97 degradation promotes primary cilium formation. we identified the cullin-3-RBX1-KCTD10 complex as the E3 ligase that mediates CEP97 degradation and removal from the mother centriole.
- KCTD17 (BTB/POZ domain-containing protein KCTD17) up-regulates the activity of Cullin 3-RBX1-Skp1 (complex) by binding.
  Evidence (PMID 25270598; Homo sapiens, retinal pigment epithelium cell): We have identified KCTD17 as a substrate-adaptor for Cul3-RING E3 ligases (CRL3s) that polyubiquitylates trichoplein. Depletion of KCTD17 specifically arrests ciliogenesis at the initial step of axoneme extension through aberrant trichoplein-Aurora-A activity. Thus, CRL3-KCTD17 targets trichoplein to proteolysis to initiate the axoneme extension during ciliogenesis.
- KEAP1 (Kelch-like ECH-associated protein 1) up-regulates the activity of Cullin 3-RBX1-Skp1 (complex) by binding.
  Evidence (PMID 17046835; Chlorocebus aethiops, COS-1 cell): Keap1-dependent ubiquitination of PGAM5 results in proteasome-dependent degradation of PGAM5. Keap1 is a Bric-a-Brac (BTB) 2 -Kelch protein that functions as a substrate adaptor protein for a Cul3-dependent E3 ubiquitin ligase complex.
- KLHL12 (Kelch-like protein 12) up-regulates the activity of Cullin 3-RBX1-Skp1 (complex) by binding.
  Evidence (PMID 32433973; Homo sapiens, HEK-293 cell): Lunapark Is Ubiquitylated by the CRL3KLHL12 Ubiquitin Ligase Complex. Taken together, these results demonstrate that Lunapark is ubiquitylated by the CRL3KLHL12 ubiquitin ligase, and the CRL3KLHL12-dependent ubiquitylation of Lunapark does not lead to its proteasomal degradation. Inhibition of Lunapark Ubiquitylation Affects Lysosomal Recruitment of mTORC2
  Evidence (PMID 22358839; Homo sapiens, HeLa cell): By analyzing mouse embryonic stem cell (mESC) division, we have identified Cul3Klhl12 as a regulator of COPII coat formation. Cul3Klhl12 monoubiquitinates Sec31 and drives assembly of large COPII-coats. As a result, ubiquitination by Cul3Klhl12 is essential for collagen export, a step that is required for integrin-dependent mESC division.
- KLHL13 (Kelch-like protein 13) up-regulates the activity of Cullin 3-RBX1-Skp1 (complex) by binding.
  Evidence (PMID 17543862; Homo sapiens, HeLa cell): Aurora B Interacts with the Cul3 Complex during Mitosis and Is Ubiquitylated in a Cul3-Dependent Manner In Vivo and In Vitro. our results suggest that Cul3/KLHL9/KLHL13 activity is required to remove the chromosomal passenger protein Aurora B from mitotic chromosomes, and that Aurora B is ubiquitylated in vivo and in vitro in a KLHL9/13-dependent manner. We conclude that the Cul3/KLHL9/KLHL13 E3 ligase is an important cell-cycle regulator which, in addition to the anaphase-promoting complex (APC), coordinates mitotic progression and completion of cytokinesis.
- KLHL15 (Kelch-like protein 15) up-regulates the activity of Cullin 3-RBX1-Skp1 (complex) by binding.
  Evidence (PMID 27561354; Homo sapiens, U2-OS cell): Here, we identify the Cullin3 E3 ligase substrate adaptor Kelch-like protein 15 (KLHL15) as a new interaction partner of CtIP and show that KLHL15 promotes CtIP protein turnover via the ubiquitin-proteasome pathway.
  Evidence (PMID 23135275; Homo sapiens, HEK-293 cell): Here, we report that KLHL15-Cul3 specifically targets B'β to promote turnover of the PP2A subunit by ubiquitylation and proteasomal degradation. We mapped KLHL15 residues critical for homodimerization as well as interaction with Cul3 and B'β.
- KLHL17 (Kelch-like protein 17) up-regulates the activity of Cullin 3-RBX1-Skp1 (complex) by binding.
  Evidence (PMID 17062563; Chlorocebus aethiops, COS-7 cell): Here, we report that actinfilin is able to bind to GluR6, a kainate-type glutamate receptor subunit, and target GluR6 for degradation. Like many members of its protein family, actinfilin acts as a substrate adaptor, binding Cullin 3 (Cul3) and linking GluR6 to the E3 ubiquitin-ligase complex. Together our data demonstrate that actinfilin acts as a scaffold, linking GluR6 to the Cul3 ubiquitin ligase to provide a novel mechanism for kainate receptor degradation.
- KLHL18 (Kelch-like protein 18) up-regulates the activity of Cullin 3-RBX1-Skp1 (complex) by binding.
  Evidence (PMID 23213400; Homo sapiens, U2-OS cell): We identify Aurora-A as a KLHL18-interacting partner. Overexpression of KLHL18 and CUL3 promotes Aurora-A ubiquitylation in vivo, and the CUL3-KLHL18-ROC1 ligase ubiquitylates Aurora-A in vitro. Our study reveals that the CUL3-KLHL18 ligase is required for timely entry into mitosis, as well as for the activation of Aurora-A at centrosomes.
- KLHL2 (Kelch-like protein 2) up-regulates the activity of Cullin 3-RBX1-Skp1 (complex) by binding.
  Evidence (PMID 23838290; Homo sapiens, HEK-293 cell): We found that KLHL2, as well as KLHL3, was co-immunoprecipitated with all four WNK isoforms. The direct interaction of KLHL2 with WNKs was confirmed on fluorescence correlation spectroscopy. Co-expression of KLHL2 and Cullin3 decreased the abundance of WNK1, WNK3 and WNK4 within HEK293T cells, and a significant increase of WNK4 ubiquitination by KLHL2 and Cullin3 was observed both in HEK293T cells and in an in vitro ubiquitination assay. These results suggest that KLHL2-Cullin3 also functions as an E3-ligase for WNK isoforms within the body.
- KLHL20 (Kelch-like protein 20) up-regulates the activity of Cullin 3-RBX1-Skp1 (complex) by binding.
  Evidence (PMID 26687681; Homo sapiens, HEK-293 cell): Cul3-KLHL20 Ubiquitin Ligase Governs the Turnover of ULK1 and VPS34 Complexes to Control Autophagy Termination. KLHL20 promotes ubiquitination of phagophore-residing VPS34 and Beclin-1
- KLHL21 (Kelch-like protein 21) up-regulates the activity of Cullin 3-RBX1-Skp1 (complex) by binding.
  Evidence (PMID 27641145; Homo sapiens, HeLa cell): Indeed, KLHL21 localizes to FA structures preferentially at the leading edge, and in complex with Cul3, ubiquitylates EB1 within its microtubule-interacting CH-domain. Cells lacking CRL3(KLHL21) activity or expressing a non-ubiquitylatable EB1 mutant protein are unable to migrate and exhibit strong defects in FA dynamics, lamellipodia formation and cortical plasticity. Our study thus reveals an important mechanism to regulate cortical dynamics during cell migration that involves ubiquitylation of EB1 at focal adhesions.
- KLHL22 (Kelch-like protein 22) up-regulates the activity of Cullin 3-RBX1-Skp1 (complex) by binding.
  Evidence (PMID 23455478; in vitro): Here, we identify PLK1 as a target of the cullin 3 (CUL3)-based E3 ubiquitin ligase, containing the BTB adaptor KLHL22, which regulates chromosome alignment and PLK1 kinetochore localization but not PLK1 stability. In the absence of KLHL22, PLK1 accumulates on kinetochores, resulting in activation of the spindle assembly checkpoint (SAC). CUL3-KLHL22 ubiquitylates Lys 492, located within the PBD, leading to PLK1 dissociation from kinetochore phosphoreceptors.
- KLHL25 (Kelch-like protein 25) up-regulates the activity of Cullin 3-RBX1-Skp1 (complex) by binding.
  Evidence (PMID 22578813; Homo sapiens, HEK-293 cell): We identified the KLHL25-CUL3 complex as the E3 ubiquitin ligase, which targets hypophosphorylated 4E-BP1. Thus, the activity of eIF4E is under homeostatic control via the regulation of the levels of its repressor protein 4E-BP1 through ubiquitination.
  Evidence (PMID 27664236; Homo sapiens, NCI-H1299 cell): Here, we found that CUL3 interacts with ACLY through its adaptor protein, KLHL25 (Kelch-like family member 25), to ubiquitinate and degrade ACLY in cells.
- KLHL3 (Kelch-like protein 3) up-regulates the activity of Cullin 3-RBX1-Skp1 (complex) by binding.
  Evidence (PMID 23453970; Homo sapiens, HEK-293 cell): Here, we found that KLHL3 interacted with Cullin3 and WNK4, induced WNK4 ubiquitination, and reduced the WNK4 protein level. The reduced interaction of KLHL3 and WNK4 by PHAII-causing mutations in either protein reduced the ubiquitination of WNK4, resulting in an increased level of WNK4 protein.
  Evidence (PMID 23387299; Homo sapiens, HeLa cell): CUL3 assembles with BTB proteins to form Cullin-RING E3 ubiquitin ligase complexes. To explore how a CUL3-KLHL3 complex might operate, we immunoprecipitated KLHL3 and found that it associated strongly with WNK isoforms and CUL3. These results suggest that the CUL3-KLHL3 E3 ligase complex regulates blood pressure via its ability to interact with and ubiquitylate WNK isoforms.
- KLHL7 (Kelch-like protein 7) up-regulates the activity of Cullin 3-RBX1-Skp1 (complex) by binding.
  Evidence (PMID 29032201; Homo sapiens, SW-620 cell): Kelch-like protein 7 (KLHL7) is a component of Cul3-based Cullin-RING ubiquitin ligase. In this study, we report that KLHL7 increases terminal uridylyl transferase 1 (TUT1) ubiquitination involved in nucleolar integrity.
- KLHL8 (Kelch-like protein 8) up-regulates the activity of Cullin 3-RBX1-Skp1 (complex) by binding.
  Evidence (PMID 19158078; Mus musculus, NIH-3T3 cell): We found that rapsyn was polyubiquitinated by KLHL8-containing E3 ligase, but not by KEAP1-containing E3 ligase, clearly indicating that rapsyn is a direct substrate of KLHL8-containing E3 ligase in mammals. We next examined the effect of KLHL-8 depletion on the ubiquitination of rapsyn by performing RNAi experiments in mammalian cells. We found that knockdown of KLHL8 in 3T3 cells reduced the level of rapsyn ubiquitination (Fig. 5C), again indicating that the maintenance mechanism for rapsyn stability is conserved in mammals.The in vitro ubiquitination of mammalian rapsyn by CUL3-containing E3 ligase and the effect of KLHL8 knockdown on the ubiquitination of rapsyn.
- KLHL9 (Kelch-like protein 9) up-regulates the activity of Cullin 3-RBX1-Skp1 (complex) by binding.
  Evidence (PMID 17543862; Homo sapiens, HeLa cell): Aurora B Interacts with the Cul3 Complex during Mitosis and Is Ubiquitylated in a Cul3-Dependent Manner In Vivo and In Vitro. our results suggest that Cul3/KLHL9/KLHL13 activity is required to remove the chromosomal passenger protein Aurora B from mitotic chromosomes, and that Aurora B is ubiquitylated in vivo and in vitro in a KLHL9/13-dependent manner. We conclude that the Cul3/KLHL9/KLHL13 E3 ligase is an important cell-cycle regulator which, in addition to the anaphase-promoting complex (APC), coordinates mitotic progression and completion of cytokinesis.
  Evidence (PMID 25303533; Homo sapiens, glioblastoma cell): KLHL9 mediates poly-ubiquitylation of C/EBPβ and C/EBPδ isoforms. We confirmed KLHL9 deletions in an independent cohort and showed that this protein is necessary for Cul3-ligase mediated ubiquitylation and proteasomal degradation of established MES-GBM MRs, C/EBPβ and C/EBPδ.
- RHOBTB1 (Rho-related BTB domain-containing protein 1) up-regulates the activity of Cullin 3-RBX1-Skp1 (complex) by binding.
  Evidence (PMID 30896450; Homo sapiens, HEK-293 cell): RhoBTB1 augmented the cGMP response to nitric oxide by restraining the activity of phosphodiesterase 5 (PDE5) by acting as a substrate adaptor delivering PDE5 to the Cullin-3 E3 Ring ubiquitin ligase complex for ubiquitination inhibiting PDE5.
- RHOBTB3 (Rho-related BTB domain-containing protein 3) up-regulates the activity of Cullin 3-RBX1-Skp1 (complex) by binding.
  Evidence (PMID 24145166; Homo sapiens, HEK-293 cell): Here we show that RhoBTB3, a Golgi-associated, Rho-related ATPase, regulates the S/G2 transition of the cell cycle by targeting cyclin E for ubiquitylation. Depletion of RhoBTB3 arrested cells in S phase, triggered Golgi fragmentation, and elevated cyclin E levels. On the Golgi, RhoBTB3 bound cyclin E as part of a Cullin3 (CUL3)-dependent RING-E3 ubiquitin ligase complex comprised of RhoBTB3, CUL3, and RBX1.
- SKP1 (S-phase kinase-associated protein 1) up-regulates the activity of Cullin 3-RBX1-Skp1 (complex) by binding.
  Evidence (PMID 16547521; Homo sapiens, HEK-293 cell): KLHL12 recruits Dsh to Cullin-3 for protein degradation. In vitro ubiquitination of Dsh3 by KLHL12–Cullin-3–Roc1. The E3 ligase complex was obtained by transfection of HEK293T cells . We show that the BTB-containing protein KLHL12 negatively regulates Dsh function by recruiting a pool of Dsh to the Cullin-3 ligase scaffold, thereby promoting its ubiquitination and degradation.
- SPOP (Speckle-type POZ protein) up-regulates Cullin 3-RBX1-Skp1 (complex) by binding.
  Evidence (PMID 28448495; Homo sapiens, HEK-293 cell): SPOP acts as an adaptor protein of the CUL3-RBX1 E3 ubiquitin ligase complex that generally recruits substrates for ubiquitination and subsequent degradation. Here, we revealed that SPOP recognizes a Ser/Thr (S/T)-rich motif in the C-terminal region of INF2 and triggers atypical polyubiquitination of INF2. These ubiquitination modifications do not lead to INF2 instability, but rather reduces INF2 localization in ER and mitochondrially associated DRP1 puncta formation, therefore abrogates its ability to facilitate mitochondrial fission. It revealed that INF2 was ubiquitinated at least at 7 lysine residues (Fig 2I). Interestingly, 5 of 7 ubiquitin attachment sites are localized in a short stretch of sequence (amino acids 612–682) within the FH2 domain of INF2 (Fig 2J).
- SPOP (Speckle-type POZ protein) up-regulates the activity of Cullin 3-RBX1-Skp1 (complex) by binding.
  Evidence (PMID 15897469; Homo sapiens, HEK-293 cell): Here, we describe an E3 ubiquitin ligase consisting of SPOP and CULLIN3 that is able to ubiquitinate the PcG protein BMI1 and the variant histone MACROH2A1. To investigate whether BMI1 can form a complex with SPOP and CULLIN3 in vivo, we reconstituted the complex in 293HEK cells. We find that BMI1 readily immunoprecipitates both hemagglutinin (HA)-SPOP and CULLIN3, and, conversely, CULLIN3 immunoprecipitates BMI1 (Fig. 2a). Complex formation depends on the presence of SPOP, in accordance with BMI1 binding to the MATH domain of SPOP (Fig. 1b) and previously published data showing SPOP–CULLIN interaction by means of the BTB/POZ domain of SPOP (30).
- CUL3 (Cullin-3) is a component of Cullin 3-RBX1-Skp1 (complex).
  Evidence (PMID 16547521; Homo sapiens, HEK-293 cell): KLHL12 recruits Dsh to Cullin-3 for protein degradation. In vitro ubiquitination of Dsh3 by KLHL12–Cullin-3–Roc1. The E3 ligase complex was obtained by transfection of HEK293T cells . We show that the BTB-containing protein KLHL12 negatively regulates Dsh function by recruiting a pool of Dsh to the Cullin-3 ligase scaffold, thereby promoting its ubiquitination and degradation.
- RBX1 (E3 ubiquitin-protein ligase RBX1) is a component of Cullin 3-RBX1-Skp1 (complex).
  Evidence (PMID 16547521; Homo sapiens, HEK-293 cell): KLHL12 recruits Dsh to Cullin-3 for protein degradation. In vitro ubiquitination of Dsh3 by KLHL12–Cullin-3–Roc1. The E3 ligase complex was obtained by transfection of HEK293T cells . We show that the BTB-containing protein KLHL12 negatively regulates Dsh function by recruiting a pool of Dsh to the Cullin-3 ligase scaffold, thereby promoting its ubiquitination and degradation.
- SKP1 (S-phase kinase-associated protein 1) is a component of Cullin 3-RBX1-Skp1 (complex).
  Evidence (PMID 16547521; Homo sapiens, HEK-293 cell): KLHL12 recruits Dsh to Cullin-3 for protein degradation. In vitro ubiquitination of Dsh3 by KLHL12–Cullin-3–Roc1. The E3 ligase complex was obtained by transfection of HEK293T cells . We show that the BTB-containing protein KLHL12 negatively regulates Dsh function by recruiting a pool of Dsh to the Cullin-3 ligase scaffold, thereby promoting its ubiquitination and degradation.